WDR1: pathway-derived functional interactions
Reactome functional interaction network. Organism: Homo sapiens.

WDR1 is acted on by [expression control] SRF.